Regulon: RbkR regulon
Organism: Methanospirillum hungatei JF-1
Source: RegPrecise 3
Regulator type: Transcription factor
Size: 2 genes in 1 operons
Method: comparative genomics reconstruction; positions are relative to the first gene's start codon
Biological process: Riboflavin biosynthesis
Effector: Flavin mononucleotide
Regulator family: [Other]
Regulator locus tag: Mhun_1259
Regulog: RbkR - Methanomicrobiales

Regulated operons:
Operon rbkR-ribB
  Sites: CATATCACTTATGATATC at -68 (score 5); CATCTCACATATGATATC at -18 (score 5.1)
  rbkR (Mhun_1259): DNA-binding HTH domain in riboflavin kinase / CTP-dependent archaeal riboflavin kinase
  ribB (Mhun_1258): 3,4-dihydroxy-2-butanone 4-phosphate synthase
